Meikin (MGI:MGI:1922097)
Organism: Mus musculus
Type: Gene Ontology causal activity model

Annotated activities:
- Meikin acts causally upstream of or within female meiosis chromosome segregation [PMID 25533956]
- Meikin acts causally upstream of or within meiosis I sister chromatid cohesion [PMID 25533956]
- Meikin acts causally upstream of or within male meiosis chromosome segregation [PMID 25533956]
- Meikin acts causally upstream of or within meiotic sister chromatid cohesion, centromeric [PMID 25533956]
- Meikin acts causally upstream of or within homologous chromosome segregation (occurs in oocyte) [PMID 25533956]
- Meikin has protein binding; input Plk1 [PMID 25533956]
- Meikin has protein binding; input Cenpc1 [PMID 25533956]
Other statements:
- Meikin (located in condensed chromosome, centromeric region (part of oocyte)) [PMID 25533956]
- Meikin (located in condensed chromosome, centromeric region (part of spermatocyte)) [PMID 25533956]